Regulon: Fur regulon
Species: Thermotoga naphthophila RKU-10
Database: RegPrecise 3
Biological process: Iron homeostasis
Effector: Iron ion, (Fe2+)
Regulator family: FUR
Regulator locus tag: Tnap_1038
Regulog: Fur - Thermotogales
Regulator type: Transcription factor
Regulation mode: repressor
Size: 7 genes in 3 operons
Method: comparative genomics reconstruction; positions are relative to the first gene's start codon

Regulated operons:
- bcp. Site: ATTGAGAATTAGTTTCAAC at -37 (score 6). Genes: bcp (Tnap_0175): bacterioferritin comigratory protein.
- feoA-feoB-TM0052-TM0053-TM0054. Site: TTTGAGAATCATTCTCAAA at -35 (score 6.4). Genes: feoA (Tnap_0680): ferrous iron transport protein A; feoB (Tnap_0681): ferrous iron transport protein B; TM0052 (Tnap_0682): hypothetical protein; TM0053 (Tnap_0683): alpha/beta hydrolase fold protein; TM0054 (Tnap_0684): hypothetical protein.
- tdxH. Site: ATTGAGAATGGATATCAAA at -57 (score 5.6). Genes: tdxH (Tnap_0122): peroxiredoxin.
